BRF1: pathway-derived functional interactions
Reactome functional interaction network. Organism: Homo sapiens.

BRF1 is functionally linked, without direction, to [same complex, shared input] BDP1, CRCP, GTF3A, GTF3C1, GTF3C2, GTF3C3, GTF3C4, GTF3C5, GTF3C6, NR3C1, POLR1C, POLR1D, POLR2E, POLR2F, POLR2H, POLR2K, POLR2L, POLR3A, POLR3B, POLR3C, POLR3D, POLR3E, POLR3F, POLR3G, POLR3GL, POLR3H, POLR3K.
BRF1 is functionally linked, without direction, to [same complex] TBP.